Organism: Bacillus subtilis 168
Source: SubtiWiki

Genes in order:
1. accB (BSU_24350): acetyl-CoA carboxylase (biotin carboxyl carrier subunit)
2. accC (BSU_24340): acetyl-CoA carboxylase (biotin carboxylase subunit)
3. yqhY

Operon: accB to yqhY operon
